RHEA:75991: N-benzoylglycine(out) + a dicarboxylate(in) = N-benzoylglycine(in) + a dicarboxylate(out)

Participants:
- N-benzoylglycine [N-benzoylglycinate] (outside): CHEBI:606565; formula C9H8NO3, charge -1; SMILES O=C([O-])CNC(=O)c1ccccc1
- a dicarboxylate [dicarboxylic acid dianion] (inside): CHEBI:28965; formula C2O4R, charge -2; SMILES O=C([O-])*C(=O)[O-]
- N-benzoylglycine [N-benzoylglycinate] (inside): CHEBI:606565; formula C9H8NO3, charge -1; SMILES O=C([O-])CNC(=O)c1ccccc1
- a dicarboxylate [dicarboxylic acid dianion] (outside): CHEBI:28965; formula C2O4R, charge -2; SMILES O=C([O-])*C(=O)[O-]
Reaction SMILES (left to right): O=C([O-])CNC(=O)C1=CC=CC=C1.O=C([O-])*C(=O)[O-]>>O=C([O-])CNC(=O)C1=CC=CC=C1.O=C([O-])*C(=O)[O-]
Status: approved, transport across a membrane, chemically balanced.

Enzymes curated in Swiss-Prot (14 proteins, 8 organisms):
- Homo sapiens (Human): SLC22A6, Solute carrier family 22 member 6 (Q4U2R8; experimental; PMID:14675047); SLC22A8, Organic anion transporter 3 (Q8TCC7; experimental; PMID:14675047)
- Macaca fascicularis (Crab-eating macaque) (Cynomolgus monkey): SLC22A8, Organic anion transporter 3 (Q4W8A2; by similarity); SLC22A6, Solute carrier family 22 member 6 (Q4W8A3; experimental; PMID:15846473)
- Rattus norvegicus (Rat): Slc22a6, Solute carrier family 22 member 6 (O35956; experimental; PMID:14675047); Slc22a8, Organic anion transporter 3 (Q9R1U7; experimental; PMID:14675047)
- Bos taurus (Bovine): SLC22A6, Solute carrier family 22 member 6 (Q864Z3; by similarity)
- Mus musculus (Mouse): Slc22a8, Organic anion transporter 3 (O88909; by similarity); Slc22a6, Solute carrier family 22 member 6 (Q8VC69; by similarity)
- Oryctolagus cuniculus (Rabbit): SLC22A8, Organic anion transporter 3 (Q8HY24; by similarity); SLC22A6, Solute carrier family 22 member 6 (Q9TSY7; by similarity)
- Pongo abelii (Sumatran orangutan) (Pongo pygmaeus abelii): SLC22A8, Organic anion transporter 3 (Q5R9C4; by similarity)
- Sus scrofa (Pig): SLC22A8, Organic anion transporter 3 (Q70BM6; by similarity); SLC22A6, Solute carrier family 22 member 6 (Q8MK48; by similarity)

Literature: PMID:14675047, PMID:15846473
